Kcnc3 (MGI:MGI:96669)
GO-CAM causal activity model. Organism: Mus musculus.

Annotated activities:
- Kcnc3 acts causally upstream of or within regulation of neurotransmitter secretion [PMID 15610163]
Other statements:
- Kcnc3 (located in axolemma) [PMID 18682278]
- Kcnc3 (located in axon terminus) [PMID 15610163]
- Kcnc3 (located in dendrite membrane) [PMID 18682278]
- Kcnc3 (located in neuromuscular junction) [PMID 15610163]
- Kcnc3 (located in neuronal cell body membrane (part of Purkinje cell)) [PMID 18682278]
- Kcnc3 (located in neuronal cell body membrane (part of granule cell)) [PMID 18682278]